Organism: Arabidopsis thaliana (Mouse-ear cress)

Sub-pathway: 2-amino-4-hydroxy-6-hydroxymethyl-7,8-dihydropteridine diphosphate from 7,8-dihydroneopterin triphosphate
Step 3 of 4: Dihydroneopterin aldolase 1, gene FOLB1 (At3g11750), UniProt Q9SF23, EC 4.1.2.25
  7,8-dihydroneopterin = 6-hydroxymethyl-7,8-dihydropterin + glycolaldehyde [RHEA:10540] PMID:15107504, PMID:15165863
  Function: Catalyzes the conversion of 7,8-dihydroneopterin into 6-hydroxymethyl-7,8-dihydropterin, a biosynthetic precursor of the vitamin tetrahydrofolate. Can use L-threo-dihydroneopterin and D-erythro-dihydroneopterin as substrates for the formation of 6-hydroxymethyldihydropterin, but it can also catalyze the epimerization of carbon 2' of dihydroneopterin and dihydromonapterin.
  Evidence for the pathway: curator inference
Step 3 of 4: Dihydroneopterin aldolase 2, gene FOLB2 (At5g62980), UniProt Q9FM54, EC 4.1.2.25
  7,8-dihydroneopterin = 6-hydroxymethyl-7,8-dihydropterin + glycolaldehyde [RHEA:10540] PMID:15107504
  Function: Catalyzes the conversion of 7,8-dihydroneopterin into 6-hydroxymethyl-7,8-dihydropterin, a biosynthetic precursor of the vitamin tetrahydrofolate. Can use L-threo-dihydroneopterin and D-erythro-dihydroneopterin as substrates for the formation of 6-hydroxymethyldihydropterin, but it can also catalyze the epimerization of carbon 2' of dihydroneopterin and dihydromonapterin.
  Evidence for the pathway: curator inference
Step 3 of 4: Probable dihydroneopterin aldolase 3, gene FOLB3 (At3g21730), UniProt Q6GKX5, EC 4.1.2.25
  7,8-dihydroneopterin = 6-hydroxymethyl-7,8-dihydropterin + glycolaldehyde [RHEA:10540]
  Evidence for the pathway: curator inference
Step 4 of 4: Folate synthesis bifunctional protein, gene CytHPPK/DHPS (At1g69190), UniProt Q1ENB6, EC 2.7.6.3, 2.5.1.15
  6-hydroxymethyl-7,8-dihydropterin + ATP = (7,8-dihydropterin-6-yl)methyl diphosphate + AMP + H(+) [RHEA:11412] PMID:17289662
  (7,8-dihydropterin-6-yl)methyl diphosphate + 4-aminobenzoate = 7,8-dihydropteroate + diphosphate [RHEA:19949] PMID:17289662
  Cofactors: Mg(2+)
  Regulation: Inhibited by sulfanilamide.
  Location: Cytoplasm, cytosol
  Function: Catalyzes the first two consecutive steps of tetrahydrofolate biosynthesis (PubMed:17289662). Plays a role in seed stress response and survival (PubMed:17289662, PubMed:21996493).
  Evidence for the pathway: curator inference
Step 4 of 4: Folate synthesis bifunctional protein, mitochondrial, gene MitHPPK/DHPS (At4g30000), UniProt Q9SZV3, EC 2.7.6.3, 2.5.1.15
  6-hydroxymethyl-7,8-dihydropterin + ATP = (7,8-dihydropterin-6-yl)methyl diphosphate + AMP + H(+) [RHEA:11412]
  (7,8-dihydropterin-6-yl)methyl diphosphate + 4-aminobenzoate = 7,8-dihydropteroate + diphosphate [RHEA:19949]
  Cofactors: Mg(2+)
  Location: Mitochondrion
  Function: Catalyzes the first two consecutive steps of tetrahydrofolate biosynthesis.
  Evidence for the pathway: curator inference

Sub-pathway: 4-aminobenzoate from chorismate
Step 1 of 2: Aminodeoxychorismate synthase, chloroplastic, gene ADCS (At2g28880), UniProt Q8LPN3, EC 2.6.1.85
  chorismate + L-glutamine = 4-amino-4-deoxychorismate + L-glutamate [RHEA:11672] PMID:14745019, PMID:16466344, PMID:20851095
  Regulation: Activated by chorismate and inhibited by dihydrofolate and methotrexate.
  Location: Plastid, chloroplast
  Function: Bifunctional enzyme that catalyzes the biosynthesis of 4-amino-4-deoxychorismate (ADC) from chorismate and glutamine. In the first step, a glutamine amidotransferase generates ammonia that is channelled between the binding sites of glutamine and chorismate and used along with chorismate in the second step, catalyzed by aminodeoxychorismate synthase, to produce ADC. Required for the synthesis of 4-aminobenzoate (PABA), an important component in tetrahydrofolate biosynthesis. Does not possess ADC lyase activity.
Step 2 of 2: D-amino-acid transaminase, chloroplastic, gene DAAT (At5g57850), UniProt Q8L493, EC 2.6.1.21, 4.1.3.38
  D-alanine + 2-oxoglutarate = D-glutamate + pyruvate [RHEA:15869] PMID:18318836
  4-amino-4-deoxychorismate = 4-aminobenzoate + pyruvate + H(+) [RHEA:16201] PMID:15500462
  Cofactors: pyridoxal 5'-phosphate
  Regulation: Inhibited by hydroxylamine or amino-oxyacetic acid.
  Location: Plastid, chloroplast

Sub-pathway: 7,8-dihydrofolate from 2-amino-4-hydroxy-6-hydroxymethyl-7,8-dihydropteridine diphosphate and 4-aminobenzoate
Step 1 of 2: Folate synthesis bifunctional protein, gene CytHPPK/DHPS (At1g69190), UniProt Q1ENB6, EC 2.7.6.3, 2.5.1.15
  6-hydroxymethyl-7,8-dihydropterin + ATP = (7,8-dihydropterin-6-yl)methyl diphosphate + AMP + H(+) [RHEA:11412] PMID:17289662
  (7,8-dihydropterin-6-yl)methyl diphosphate + 4-aminobenzoate = 7,8-dihydropteroate + diphosphate [RHEA:19949] PMID:17289662
  Cofactors: Mg(2+)
  Regulation: Inhibited by sulfanilamide.
  Location: Cytoplasm, cytosol
  Evidence for the pathway: curator inference
Step 1 of 2: Folate synthesis bifunctional protein, mitochondrial, gene MitHPPK/DHPS (At4g30000), UniProt Q9SZV3, EC 2.7.6.3, 2.5.1.15
  6-hydroxymethyl-7,8-dihydropterin + ATP = (7,8-dihydropterin-6-yl)methyl diphosphate + AMP + H(+) [RHEA:11412]
  (7,8-dihydropterin-6-yl)methyl diphosphate + 4-aminobenzoate = 7,8-dihydropteroate + diphosphate [RHEA:19949]
  Cofactors: Mg(2+)
  Location: Mitochondrion
  Function: Catalyzes the first two consecutive steps of tetrahydrofolate biosynthesis.
  Evidence for the pathway: curator inference

Sub-pathway: 7,8-dihydrofolate from folate
Step 1 of 1: Dihydrofolate synthetase, gene DHFS (At5g41480), UniProt F4JYE9, EC 6.3.2.12
  7,8-dihydropteroate + L-glutamate + ATP = 7,8-dihydrofolate + ADP + phosphate + H(+) [RHEA:23584] PMID:11752472
  Location: Mitochondrion matrix
  Evidence for the pathway: experimental (PMID:11752472, PMID:12535338)

Sub-pathway: 5,6,7,8-tetrahydrofolate from 7,8-dihydrofolate
Step 1 of 1: Bifunctional dihydrofolate reductase-thymidylate synthase 1, gene THY-1 (At2g16370), UniProt Q05762, EC 1.5.1.3, 2.1.1.45
  (6S)-5,6,7,8-tetrahydrofolate + NADP(+) = 7,8-dihydrofolate + NADPH + H(+) [RHEA:15009]
  dUMP + (6R)-5,10-methylene-5,6,7,8-tetrahydrofolate = 7,8-dihydrofolate + dTMP [RHEA:12104]
  Function: Bifunctional enzyme. Involved in de novo dTMP biosynthesis. Key enzyme in folate metabolism. Can play two different roles depending on the source of dihydrofolate: de novo synthesis of tetrahydrofolate or recycling of the dihydrofolate released as one of the end products of the TS catalyzed reaction. Catalyzes an essential reaction for de novo glycine and purine synthesis, DNA precursor synthesis, and for the conversion of dUMP to dTMP.
Step 1 of 1: Bifunctional dihydrofolate reductase-thymidylate synthase 2, gene THY-2 (At4g34570), UniProt Q05763, EC 1.5.1.3, 2.1.1.45
  (6S)-5,6,7,8-tetrahydrofolate + NADP(+) = 7,8-dihydrofolate + NADPH + H(+) [RHEA:15009]
  dUMP + (6R)-5,10-methylene-5,6,7,8-tetrahydrofolate = 7,8-dihydrofolate + dTMP [RHEA:12104]

Pathway: tetrahydrofolate biosynthesis (cofactor biosynthesis) in Arabidopsis thaliana (Mouse-ear cress).
